Starch and Sucrose Metabolism in Homo sapiens
Subsystem of iAB_RBC_283, a genome-scale metabolic model of Homo sapiens. It holds 1 reaction and 1 gene.

1. UDPglucose 6-dehydrogenase (UDPGD), EC 1.1.1.22
   H2O + 2 NAD+ + UDPglucose => 3 H+ + 2 NADH + UDP-D-glucuronate  (cytosol)
   Genes: UGDH